EC 6.2.1.72: L-serine-[L-seryl-carrier protein] ligase (BRENDA)
MetaCyc pathways: colibactin biosynthesis; enterobactin biosynthesis; guadinomine B biosynthesis; shinorine biosynthesis; vanchrobactin biosynthesis; zwittermicin A biosynthesis

Protein:
- entF (P11454); Escherichia coli [Ehmann 2000, Reichert 1992]
- zmaJ (Q7BQ71); Bacillus cereus [Chan 2006]

Natural substrates and products:
- (L-seryl)adenylate + holo-[L-seryl-carrier protein] -> AMP + L-seryl-[L-seryl-carrier protein]; Escherichia coli [Reichert 1992]
- ATP + L-serine + holo-[L-seryl-carrier protein] -> AMP + diphosphate + L-seryl-[L-seryl-carrier protein]; Escherichia coli [Reichert 1992]
- ATP + L-serine -> diphosphate + (L-seryl)adenylate; Escherichia coli [Reichert 1992]

Substrates and products:
- enzyme exhibits L-serine-dependent ATP[32P] diphosphate exchange activity with a Km for serine of 260 microM and a turnover number of 12.6 per s; Escherichia coli [Reichert 1992]
- no substrates: L-2,3-diaminopropionate, L-Thr, Gly, and L-Cys. No acceptor: ZmaD; Bacillus cereus [Chan 2006]
- (L-seryl)adenylate + holo-[L-seryl-carrier protein] -> AMP + L-seryl-[L-seryl-carrier protein]; Escherichia coli [Ehmann 2000]
- ATP + L-serine + holo-[L-seryl-carrier protein domain of EntF] -> AMP + diphosphate + L-seryl-[L-seryl-carrier protein domain of EntF]; Escherichia coli [Ehmann 2000]
- ATP + L-serine + holo-[L-seryl-carrier protein domain of SrfB1] -> AMP + diphosphate + L-seryl-[L-seryl-carrier protein domain of SrfB1]; Escherichia coli [Ehmann 2000]
- ATP + L-serine + holo-[L-seryl-carrier protein domain of Ybt] -> AMP + diphosphate + L-seryl-[L-seryl-carrier protein domain of Ybt]; Escherichia coli [Ehmann 2000]
- ATP + L-serine + holo-[L-seryl-carrier protein ZmaH] -> AMP + diphosphate + L-seryl-[L-seryl-carrier protein ZmaH]; Bacillus cereus [Chan 2006]
- ATP + L-serine -> diphosphate + (L-seryl)adenylate; Escherichia coli [Ehmann 2000]

kcat:
- 0.00167 s-1 for L-serine (acceptor holo-[L-seryl-carrier protein domain of Ybt], pH 7.5, 37°C); Escherichia coli [Ehmann 2000]
- 0.0083 s-1 for L-serine (acceptor holo-[L-seryl-carrier protein domain of SrfB1], pH 7.5, 37°C); Escherichia coli [Ehmann 2000]

Function:
- physiological function (142-kDa four-domain protein EntF is bisected into two double-domain fragments: a 108-kDa condensation and adenylation construct, EntF C-A, and a 37-kDa peptidyl carrier protein (PCP) and thioesterase protein, EntF PCP-TE. The adenylation domain activity of EntF C-A forms seryl-AMP but has lost the ability to transfer the seryl moiety to the cognate EntF PCP-TE in trans. Seryl transfer to heterologous PCP protein fragments, the SrfB1 PCP from surfactin synthetase and Ybt PCP1 from yersiniabactin synthetase, is observed at rates of 0.5 per min and 0.01 per min, respectively. The holo SrfB1 PCP protein as well as Ybt PCP1 do not stimulate an increase in diphosphate release from EntF C-A or EntE); Escherichia coli [Ehmann 2000]
- physiological function (EntF is the enzyme responsible for serine activation during the biosynthesis of enterobactin in Escherichia coli); Escherichia coli [Reichert 1992]
- physiological function (during biosynthesis of zwittermicin A, ZmaJ tethers L-Ser to ZmaH, and the seryl-acyl carrier protein is then oxidized to aminomalonyl-acyl carrier protein); Bacillus cereus [Chan 2006]

Cloning:
- expression in Escherichia coli; Bacillus cereus [Chan 2006]

Purification:
- recombinant protein, by initial ammonium sulfate precipitation followed by a single Fast-Flow Q ion exchange column; Escherichia coli [Reichert 1992]

Names used:
- enterobactin synthase component F; Escherichia coli [Reichert 1992]
- entF; Escherichia coli [Reichert 1992]
- zmaJ; Bacillus cereus [Chan 2006]

References:
[Chan 2006] Chan, Y.; Boyne II, M.; Podevels, A.; Klimowicz, A.; Handelsman, J.; Kelleher, N.; Thomas, M. Hydroxymalonyl-acyl carrier protein (ACP) and aminomalonyl-ACP are two additional type I polyketide synthase extender units (2006), Proc. Natl. Acad. Sci. USA, 103, 14349-14354 .
[Ehmann 2000] Ehmann, D.; Shaw-Reid, C.; Losey, H.; Walsh, C. The EntF and EntE adenylation domains of Escherichia coli enterobactin synthetase Sequestration and selectivity in acyl-AMP transfers to thiolation domain cosubstrates (2000), Proc. Natl. Acad. Sci. USA, 97, 2509-2514 .
[Reichert 1992] Reichert, J.; Sakaitani, M.; Walsh, C.T. Characterization of EntF as a serine-activating enzyme (1992), Protein Sci., 1, 549-556 .